A drug group

Class:
* Antibacterial
* DG01710  beta-Lactam antibiotic
* DG01714  Cephalosporin skeleton group
* DG01488  Cephem
* DG01775  Second-generation cephalosporin

Name of this drug group: Cefotetan
KEGG drug group DG00561

Members:
* D00260  Cefotetan (JP18/USP/INN)
* D02228  Cefotetan disodium (USP); Cefotetan sodium (JAN)  <US>

Comment:
* ATC code: J01DC05
